Curated chemical-gene interactions, Comparative Toxicogenomics Database
Organism: Mus musculus

Effects on cell and tissue processes:
- [the compound results in increased abundance of Nitric Oxide] which results in increased apoptotic process, in Insulin-Secreting Cells, Cell Line (PMID 10698259)

Compound: (1-hydroxy-2-oxo-3-(N-methyl-3-aminopropyl)-3-methyl-3-aminopropyl)-3-methyl-1-triazene (MeSH C100973)
